SynGO synapse annotation of Cnrip1
Organism: Mus musculus
Type: Gene Ontology causal activity model
Rationale: Figure 1H-L: confocal imaging of immunofluorescence labeling for CRIP1a (CNRIP1) and CB1R (CNR1) in showed immunoreactivity for both throughout the hippocampus. However, the subcellular distribution of CRIP1a and CB1R proteins only partly overlapped. "While CB1R staining was restricted to terminal axon fibers and endings, CRIP1a immunoreactivity was found in somata or widely distributed in the surrounding neuropil (Fig. 1i), but also in intimate contact (CA1 stratum pyramidale; Fig. 1j) or direct overlap (CA1 stratum radiatum; Fig. 1k, l) with CB1R-expressing processes. These data suggest that CB1Rs are in close proximity to CRIP1a. CRIP1a immunostaining was abolished by pre-absorption of antisera with the CRIP1a antigen peptide, confirming antibody specificity (Keimpema et al. 2010)." Figure 2: higher resolution confocal imaging of immunofluorescence labeling for CRIP1a (CNRIP1), VGluT1 (to mark excitatory presynapse), GAD (to mark inhibitory presynapse) and DAGLα (enzyme diacylglycerol lipase-α, produces CB1R ligand 2-arachidonoylglycerol, localized to postsynapse). CRIP1a partially co-localized with both presynaptic but not the postsynaptic markers. authors conclude: "Together, these data strongly suggest the predominantly presynaptic localization of CRIP1a within the synaptic domain.". Experimental description: M&M: "Adult (3-6 months old) male mice were used for all experiments." antibody: anti-CRIP1a; 1:500, (Keimpema et al. 2010) PMID:20962221 "CRIP1a immunostaining was abolished by pre-absorption of antisera with the CRIP1a antigen peptide, confirming antibody specificity (Keimpema et al. 2010)."

Annotated activities:
1. activity of Cnrip1 [confocal microscopy, immunodetection assay: PMID 25772509]
   occurs in: presynapse (part of GABA-ergic synapse (part of hippocampal formation)) [PMID 25772509]

2. activity of Cnrip1 [confocal microscopy, immunodetection assay: PMID 25772509]
   occurs in: presynapse (part of glutamatergic synapse (part of hippocampal formation)) [PMID 25772509]

Gene products: Cnrip1